Reaction: 4-Methoxynaphthylamine (MNXM166405) + glycyl-DL-phenylalanine (MNXM739788) = Gly-Phe-4-methoxynaphthylamide (MNXM167850) + H2O (WATER)
Not balanced or not checked.
Compounds:
- 4-Methoxynaphthylamine (MNXM166405; sabiorkM:26893), C11H11NO, charge 0, SMILES COC1=CC=C(N)C2=CC=CC=C12
- glycyl-DL-phenylalanine (MNXM739788; chebi:137014), C11H14N2O3, charge 0, SMILES NCC(=O)NC(CC1=CC=CC=C1)C(=O)O
- Gly-Phe-4-methoxynaphthylamide (MNXM167850; sabiorkM:26894)
- H2O (WATER; mnx:WATER), H2O, charge 0, SMILES [H]O[H]

The same reaction in each source database:
- SABIO-RK: H2O + Gly-Phe-4-methoxynaphthylamide = Gly-Phe + 4-Methoxynaphthylamine

Names: dipeptidyl-peptidase I
EC numbers: 3.4.14.1 (dipeptidyl-peptidase I)
Source identifiers: SABIO-RK 11728
MetaNetX MNXR144355
